Organism: Homo sapiens
Source: CellChatDB v2

Ligand -> receptor pairs (+ joins subunits):
1. UTS2 -> UTS2R (secreted signaling; KEGG: hsa04080)

Ligand-side genes: UTS2 (Urotensin-2)
Receptor genes: UTS2R (Urotensin-2 receptor)

Signalling family: UTS2 signalling